Caption: QC in the early secretory pathway. Chaperones and folding assistants can be grouped in different classes according to their specificity and subcellular localization. The majority of secretory proteins utilize public chaperones: some initially go with BiP, PDI and their partners, others enter the CNX/CRT cycle, the choice depending on the location of the N-glycans. Certain proteins that are produced in large amounts, or are intrinsically difficult to fold, are assisted by specific (private) chaperones and enzymes (see also ). In addition, QC can occur in sequential steps. After a proximal QC, certain substrates (generally multimeric proteins) seem to undergo also distal QC checkpoints in ERGIC and cis-Golgi. This model could mediate cargo concentration and selective export of oligomerized species, thus coupling fidelity and efficiency in the secretory protein factory. While proximal QC can rely on simple retention, the distal checkpoints likely imply substrate retrieval to the ER, either for further attempts to fold, or for retrotranslocation and degradation.
Paper: Protein quality control in the early secretory pathway. Tiziana Anelli, et al. EMBO J. 2008 Jan 23;27(2):315-327. PMC2234347, F3
Pathway figure: QC in the early secretory pathway
